tctn2 (ZFIN:ZDB-GENE-030131-751)
GO-CAM causal activity model. Organism: Danio rerio.

Annotated activities:
- tctn2 acts causally upstream of or within determination of left/right symmetry [PMID 29843777]